A pathway in Homo sapiens.

How the pathway is wired:
- SOCS3 -| JAK1
- JAK1 -> PTPN11
- PTPN11 -> GAB1 {P} (IL-6 stimulates the tyrosine phosphorylation of Gab1. Gab1 further forms a complex with SHP-2 and the p85 subunit of PI3 kinase in HepG2 cells.)
- GAB1 {P} -> PIK3R1
- SHC1 -> GRB2
- GRB2 -> PTPN11
- GRB2 -> VAV1 {P}
- GRB2 -> SOS1 {P}
- GRB2 -> GAB1 {P}
- VAV1 {P} -> RAC1 {GTP} (IL-6 stimulates the interaction of VAV1 with RAC1 in HepG2 cells.)
- RAC1 {GTP} -> MAP2K4 {P} (dashed line)
- MAP2K4 {P} -> PRKCD {P} (dashed line; IL-6 receptor stimulation induces the phosphorylation of MKK4 which mediates the phosphorylation of PKC delta in HepG2 cells.)
- PRKCD {P} -> STAT3 {P}
- STAT3 {P} -> STAT3 (IL-6 stimulation induces the phosphorylation of STAT3 at Ser 705 and subsequently its homodimerization in COS-7 cells and murine Ba/F3 cells.)
- STAT3 -> STAT3 (dashed line)
- SOS1 {P} -> MAP2K1 {P} (dashed line)
- STAT1 {P} -> STAT1 (IL-6 stimulation induces the phosphorylation and activation of STAT1 and STAT3 and its subsequent heterodimerisation in murine Ba/F3 cells)
- STAT1 -> STAT3
- STAT1 -> STAT1 (dashed line)
- MAP2K2 {P} -> MAPK1 {P} (dashed line)
- PIK3R2 -> AKT1 {P} (dashed line)
- AKT1 {P} -> BAD (dashed line)
- AKT1 {P} -> GSK3B (dashed line)
- AKT1 {P} -> RPS6KB1 (dashed line; IL-6 receptor stimulation induced the phosphorylation of p70S6K at Ser411, Thr421/Ser424, and Thr389 residues in AF-10 cells.)
- MAP3K7 -> STAT3
- MAP3K7 -> MAP3K7 (dashed line)
- MAP3K7 -> NLK
- NLK -> STAT3
- STAT1 -> STAT3 (dashed line)
- STAT3 -> EP300 (NR2F6)
- HDAC1 -> STAT3
- JAK2 -> (IL6, IL6R, IL6ST)
- JAK2 -> PTPN11
- STAT1 -> STAT regulated gene; expression (PRDM1, IRF1, BCL2L1, VIP, A2M, CRP, JUNB, TIMP1, IL6ST) (dashed line)

Members (44): MAP2K1, IL6, STAT3, GRB2, MAPK3, STAT1, SOS1, MAP2K2, MAP2K4, PRKCD, GAB1, MAPK1, RPS6KB1, HCK, AKT1, PIK3R1, RAC1, GSK3B, SHC1, IL6R, VAV1, IL6ST, JAK1, PIK3R2, JAK2, SOCS3, BAD, TYK2, PTPN11, PRDM1, MAP3K7, IRF1, BCL2L1, CREBBP, VIP, A2M, CRP, JUNB, HDAC1, TIMP1, NLK, NCOA1, NR2F6, AGT

Pathway name: IL6 signaling
Homo sapiens pathway, WikiPathways WP364
Classified as: interleukin-6 signaling pathway; Interleukin mediated signaling pathway

IL-6 is a pleiotropic cytokine with important role in immune regulation, hematopoiesis, inflammation and oncogenesis. IL-6-type cytokines exert their action via the signal transducer gp130 that associates with IL6R in a cooperative manner to form a hexameric signal transducing complex, capable of activating the down stream mediators of this signaling pathway. This mechanism of signal transduction is shared by other members of the IL-6 type cytokines like IL-11, leukaemia inhibitory factor, oncostatin M, ciliary neurotrophic factor and cardiotrophin-1 that use gp130 as a common subunit of the signal transducing complex. IL-6 stimulation leads to the activation of JAK/STAT pathway. Both STAT1 and STAT3 are phosphorylated and are able to form homo- and heterodimers after activation leading to their nuclear localization and subsequent regulation of transcription of respective target genes. SHP-2 is one of the ubiquitous tyrosine phosphatases and IL-6 stimulation leads to the SHP2-dependent activation of MAPKs, it also links the Grb2-SOS complex and Gab1 to gp130. Phosphorylated Gab1 acts as an adapter and is involved in the indirect association of SHP-2 and PI-3 kinase. Downstream activation of Vav1, Rac-1 and MAP2K4 is necessary for the IL-6-mediated STAT3 phosphorylation and transactivation to accomplish its effects. STAT3 is also phosphorylated by PKCD and it causes inhibition of STAT3 DNA binding and transcriptional activity. PTPN11 and SOCS3 exert inhibitory function and thus lead to down regulation of the signaling cascade.

Please access this pathway at NetSlim database.

If you use this pathway, please cite the following paper:
Kandasamy, K., Mohan, S. S., Raju, R., Keerthikumar, S., Kumar, G. S. S., Venugopal, A. K., Telikicherla, D., Navarro, J. D., Mathivanan, S., Pecquet, C., Gollapudi, S. K., Tattikota, S. G., Mohan, S., Padhukasahasram, H., Subbannayya, Y., Goel, R., Jacob, H. K. C., Zhong, J., Sekhar, R., Nanjappa, V., Balakrishnan, L., Subbaiah, R., Ramachandra, Y. L., Rahiman, B. A., Prasad, T. S. K., Lin, J., Houtman, J. C. D., Desiderio, S., Renauld, J., Constantinescu, S. N., Ohara, O., Hirano, T., Kubo, M., Singh, S., Khatri, P., Draghici, S., Bader, G. D., Sander, C., Leonard, W. J. and Pandey, A. (2010). NetPath: A public resource of curated signal transduction pathways.  Genome Biology . 11:R3.

Proteins on this pathway have targeted assays available via the CPTAC Assay Portal.

Diagram labels: Legend; Protein; mRNA; Enzyme complex; Protein - protein dissociation; Leads to through unknown mechanism; Negative regulation of gene expression; Auto catalysis; Demethylation; Palmitoylation; Proteolytic cleavage; Induced catalysis; Induced activation; Small molecule; Molecule; Translocation; Plasma membrane; Cytoplasm; Extracellular; Endosome; Endoplasmic reticulum; Golgi apparatus; Mitochondrion; Nucleus
Notes on components:
- GAB1 {P}: IL-6 stimulates the tyrosine phosphorylation of Gab1. Gab1 further forms a complex with SHP-2 and the p85 subunit of PI3 kinase in HepG2 cells.
References:
- Kandasamy K et al. (2010) NetPath: a public resource of curated signal transduction pathways. Genome Biol. PMID 20067622